Target: DOK2
Organism: Homo sapiens
Identifier: O60496
Protein name: Docking protein 2

Regulation collected from pathway and interaction resources:
1. SRC (Proto-oncogene tyrosine-protein kinase Src) acts on DOK2 [HPRD, HPRD-phos, NetworKIN, PhosphoSite, iPTMnet, phosphoELM; PMID 10428862, 16497976, 19901323, 17570479]
2. HCK (Tyrosine-protein kinase HCK) acts on DOK2 [HPRD, HPRD-phos, PhosphoSite, iPTMnet, phosphoELM; PMID 10428862, 16497976, 19901323]
3. LCK (Tyrosine-protein kinase Lck) activates DOK2 [HPRD, Lit-BM-17, PhosphoPoint, SPIKE, Wang; PMID 10799545, 25814554, 16189514]
4. LYN (Tyrosine-protein kinase Lyn) acts on DOK2 [HPRD, HPRD-phos, PhosphoSite, iPTMnet, phosphoELM; PMID 10428862, 16497976, 19901323]
5. TEK (Angiopoietin-1 receptor) activates DOK2 [BioGRID, HPRD, PhosphoPoint, SignaLink3, Wang; PMID 11689432, 9764820, 23331499]
6. EGFR (Epidermal growth factor receptor) acts on DOK2 [BEL-Large-Corpus, HPRD, NetPath, PhosphoPoint, Wang; PMID 10508618, 15831486]
7. RET (Proto-oncogene tyrosine-protein kinase receptor Ret) acts on DOK2 [HPRD, PhosphoPoint, SPIKE; PMID 11470823, 16189514]
8. PTPRG (Receptor-type tyrosine-protein phosphatase gamma) activates DOK2 [SIGNOR; PMID 25624455]
9. Signalling regulators without a cited paper, each activates DOK2: ANGPT1, IL2, IL2RA, IL2RB, IL2RG, JAK1, JAK3, RAC1 [Wang]
10. E2F4 (Transcription factor E2F4) regulates transcription of DOK2 [HTRIdb; PMID 17531812]
11. FOXP3 (Forkhead box protein P3) regulates transcription of DOK2 [HTRIdb; PMID 20554955]
12. Dephosphorylation at Tyr139 by PTPRG [SIGNOR; PMID 25624455]
13. Phosphorylation at Tyr139 by PTPRG [SIGNOR; PMID 25624455]
14. Phosphorylation at Tyr271 by LYN [HPRD, KEA, PhosphoSite, phosphoELM; PMID 10428862]; HCK [HPRD, KEA, PhosphoSite, phosphoELM; PMID 10428862]; SRC [HPRD, KEA, PhosphoSite, phosphoELM; PMID 10428862]
15. Phosphorylation at Tyr299 by SRC [HPRD, KEA, PhosphoSite, phosphoELM; PMID 10428862, 16497976, 19901323, 17570479]; LYN [HPRD, KEA, PhosphoSite, phosphoELM; PMID 10428862, 16497976, 19901323]; HCK [HPRD, KEA, PhosphoSite, phosphoELM; PMID 10428862, 16497976, 19901323]
16. Phosphorylation at Tyr345 by LYN [HPRD, KEA, PhosphoSite, phosphoELM; PMID 10428862]; HCK [HPRD, KEA, PhosphoSite, phosphoELM; PMID 10428862]; SRC [HPRD, KEA, PhosphoSite, phosphoELM; PMID 10428862]
17. Binding partners, no direction known: CRK [Lit-BM-17, Wang; PMID 25814554]; IL4R [HPRD, NetPath, SPIKE, Wang; PMID 10856136, 7499365]; INPP5D [HPRD, NetPath; PMID 10822173, 17043143]; KIFBP [HPRD, SPIKE; PMID 16189514, 16713569]; NCK1 [HPRD, NetPath, SPIKE, Wang; PMID 10428862, 11689432, 16189514]; RASA1 [HPRD, NetPath, SPIKE, Wang; PMID 10428862, 10508618, 10799545, 9697832, 16189514]

Intercellular roles and location: intracellular
NetPath pathways: Epidermal growth factor receptor (EGFR); Fibroblast growth factor-1 (FGF1); Interleukin-3 (IL-3); Interleukin-4 (IL-4); Kit Receptor; T Cell Receptor (TCR); Thymic stromal lymphopoietin (TSLP)
SignaLink pathways: Receptor tyrosine kinase